Galactose metabolism in Salmonella typhimurium (strain LT2 / SGSC1412 / ATCC 700720)

Class: Carbohydrate metabolism

Member: UDP-glucose 4-epimerase, gene galE (STM0776), UniProt P22715, EC 5.1.3.2
  UDP-alpha-D-glucose = UDP-alpha-D-galactose [RHEA:22168]
  Cofactors: NAD(+)
Member: Galactokinase, gene galK (STM0774), UniProt P22713, EC 2.7.1.6
  alpha-D-galactose + ATP = alpha-D-galactose 1-phosphate + ADP + H(+) [RHEA:13553]
  Location: Cytoplasm
  Function: Catalyzes the transfer of the gamma-phosphate of ATP to D-galactose to form alpha-D-galactose-1-phosphate (Gal-1-P).
  Evidence for the pathway: by sequence model
Member: Galactose-1-phosphate uridylyltransferase, gene galT (STM0775), UniProt P22714, EC 2.7.7.12
  alpha-D-galactose 1-phosphate + UDP-alpha-D-glucose = alpha-D-glucose 1-phosphate + UDP-alpha-D-galactose [RHEA:13989]
  Cofactors: Zn(2+)
Regulator: HTH-type transcriptional regulator GalR, gene galR (STM3011), UniProt P0CL11
  Function: Repressor of the galactose operon. Binds galactose as an inducer (By similarity).
